Relations of Homo sapiens SNORD89 in Comparative Toxicogenomics Database, through Pathway Commons

SNORD89 is affected by S-(1,2-dichlorovinyl)-L-cysteine [PMID 35811015]; benzo[a]pyrene [PMID 27901495]; bisphenol A [PMID 30903817]; cadmium dichloride [PMID 26472689]; cisplatin [PMID 27392435]; doxorubicin [PMID 29803840]; ethyl methanesulfonate [PMID 23649840]; methyl methanesulfonate [PMID 23649840]; paracetamol [PMID 21420995]; trichostatin A [PMID 24935251]; versicolorin A [PMID 32106047].